Curated chemical-gene interactions, Comparative Toxicogenomics Database
Organism: Gallus gallus

Interactions in context:
- the compound inhibits the reaction [Triiodothyronine binds to TTR protein] (PMID 12649043)

Compound: Water Pollutants, Chemical (MeSH D014874)
